Ehlers-Danlos syndrome dermatosparaxis type
KEGG disease H02244
Also called: Ehlers-Danlos syndrome type VIIC
Category: Congenital malformation

Ehlers-Danlos syndrome dermatosparaxis type (EDSDERMS) is an autosomal recessive connective tissue disorder characterized by an extreme skin fragility. It is resulting from mutations inactivating ADAMTS2, encoding procollagen N-endopeptidase.

[Genes]
  (EDSDERMS) ADAMTS2 (ADAM metallopeptidase with thrombospondin type 1 motif 2)

[Parent group]
  Ehlers-Danlos syndrome

[Classification]
  Human diseases in ICD-11 classification > 20 Developmental anomalies > Multiple developmental anomalies or syndromes > LD28  Syndromes with connective tissue involvement as a major feature

[Cross-references]
  ICD-11: LD28.1Y
  MeSH: C567527
  OMIM: 225410

[References]
  Colige A et al. Novel types of mutation responsible for the dermatosparactic type of Ehlers-Danlos syndrome (Type VIIC) and common polymorphisms in the ADAMTS2 gene. J Invest Dermatol 123:656-63 (2004) doi:10.1111/j.0022-202X.2004.23406.x
